Data on one enzyme class from the literature (BRENDA) (part 1 of 12)
Reaction: Thiol-dependent hydrolysis of ester, thioester, amide, peptide and isopeptide bonds formed by the C-terminal Gly of ubiquitin (a 76-residue protein attached to proteins as an intracellular targeting signal)
Reaction and mechanism in Homo sapiens: Thiol-dependent hydrolysis of ester, thioester, amide, peptide and isopeptide bonds formed by the C-terminal Gly of ubiquitin (a 76-residue protein attached to proteins as an intracellular targeting signal) (Cys90 and His161 are involved in catalytic rate enhancement) [Larsen 1996]; Thiol-dependent hydrolysis of ester, thioester, amide, peptide and isopeptide bonds formed by the C-terminal Gly of ubiquitin (a 76-residue protein attached to proteins as an intracellular targeting signal) (UCH-L1 is a neuro-specific multifunctional enzyme, deubiquinating, ubiquitinyl ligase, and also stabilizing ubiquitin monomers, C90 is the active site residue) [Naito 2006]
Natural substrates and products in Homo sapiens: ubiquitin-peptide + H2O -> ? [Wilkinson 1998]; ubiquitin-peptide + H2O -> ? (UCH enzymes may function to regenerate active ubiquitin from adducts with small nuceleophiles) [Johnston 1997]; enzyme inhibits cell proliferation [Naviglio 1998]; enzyme regulation [Naviglio 1998]; ubiquitin-protein + H2O -> ubiquitin + protein (important role in regulation of cell growth) [Gong 2000]; polyubiquitin + H2O -> ubiquitin (disassembly of polyubiquitin, terminal step of the proteasome pathway, scheme) [Mullally 2001]; polyubiquitin + H2O -> ubiquitin (inhibition by prostaglandins of the J series leads to accumulation of polyubiquitins of MW around 250 kDa) [Mullally 2001]; increased activity of neuronal isozyme L1 reduces the risk for Parkinson's disease [Nishikawa 2003]; gene uch-L1 is involved in development of Parkinson's disease [Son 2003]; UCH-L1 is involved in Parkinson's disease [Naito 2006, Case 2006]; the full length UCH-L1 is a de-ubiquinating enzyme in brain, and a major target of oxidative damage in Alzheimer's diesease and Parkinson's disease brains, modified by cysteine and methionine oxidation and carbonyl formation [Choi 2004]; oxidative modifications and down-regulation of ubiquitin carboxyl-terminal hydrolase L1 associated with idiopathic Parkinsons and Alzheimers diseases [Choi 2004]; AMSH is a deubiquinating enzyme with functions at the endosome, it opposes the ubiquitin-dependent sorting of receptors to lysosomes, the enzyme influences the degradation of the EGF receptor by association to endosomes, model of the enzyme's physiological function [McCullough 2004]; UCH-L1 regulates the morphology of neural progenitor cells and modulates their differentiation, it mediates and enhances neurogenesis in the embryonic brain [Sakurai 2006]; ubiquitin carboxy-terminal hydrolase L1 activates the P2X receptor leading to potentiation of ATP-induced currents in neurons [Manago 2005]; the enzyme is involved in generation of free monomeric ubiquitin, enzyme deficiency leads is involved in accumulation of ubiquitin and alpha-synuclein leading to aggregation in proteins conforming Lewy bodies and Lewy neurites leading to Parkinson's disease and dementia with Lewy bodies, the enzyme is down-regulated in Alzheimer's disease and in Parkinson's disease, comparison of enzyme expression to general protein synthesis and proteasome activity in brain [Barrachina 2006]; UCHL1 is an essential gene in cell survival under normal growth conditions and against oxidative stress [Shen 2006]
Natural substrates and products in Homo sapiens: UCHL1 is an essential gene to maintain cell homeostasis under normal growth and oxidative stress conditions [Shen 2006]; UCHL1 is associated with Parkinsons disease [Facheris 2005]; type I TGF-beta receptor + H2O -> ? (UCH37 deubiquitinates and stabilizes type I TGF-beta receptor. Overexpression of UCH37 upregulates TGF-beta-dependent transcription) [Wicks 2005]; epigenetic inactivation of UCHL1 is common in primary hepatocellular carcinomas and other digestive tumors. UCHL1 appears to be a functional tumor suppressor involved in the tumorigenesis of hepatocellular carcinomas and other digestive cancers. Ectopic expression of UCHL1 induces apoptosis through intrinsic caspase-dependent pathway. UCHL1 directly interacts with p53 and inhibits p53 protein degradation [Yu 2008]; silencing of UCH-L1 in MCF7/Adr cells does not suppress cell growth. Overexpression of UCH-L1 in MCF7 cells induces apoptosis. Apoptosis triggered by UCH-L1 is, at least in part, probably through phosphoinositide 3-kinase/Akt signal pathway [Wang 2008]; UCH-L1 is a player in the signaling pathways that promote the proliferation and invasive capacity of malignant B-cells [Rolen 2009]; UCH-L1 is a deubiquitinating enzyme that catalyses the hydrolysis of polyubiquitin precursors and small ubiquitin adducts [Rolen 2009]; role for UCH-L1 and ubiquitin modification in podocyte differentiation and injury [Meyer-Schwesinger 2009]; Bap1 helps to control cell proliferation by regulating HCF-1 protein levels and by associating with genes involved in the G1-S transition [Misaghi 2009]; Uch37 activities can be modulated both positively and negatively via dynamic interactions with partner proteins, whereby the proteasome and the hINO80 chromatin-remodeling complex may cooperate to regulate transcription or DNA repair [Yao 2008]; mono-ubiquitin and ubiquitin dimers may regulate the enzymatic function of UCH-L1 in vivo [Setsuie 2009]; mono-ubiquitin and ubiquitin dimers may regulate the enzymatic function of UCH-L3 in vivo [Setsuie 2009]; UCH-L1 is a key molecule to regulate tumor-cell invasion by upstream activation of Akt. Expression of UCH-L1 in tumor cells enhances their invasive potential in vitro and in vivo. UCH-L1 changes cell morphology by regulating cell adhesion through Akt-mediated pathway [Kim 2009]; UCH-L1 can hydrolyze isopeptide bonds between the C-terminal glycine of Ub and the alpha- or gamma-amino group of lysine on the target proteins. UCH-L3 recognizes and hydrolyzes isopeptide bonds at the C-terminal glycine of either ubiquitin or Nedd8, a ubiquitin-like protein. It shows no ligase activity. UCH-L3 can interact with Lys48-linked ubiquitin dimers to protect it from degradation and meanwhile to inhibit its hydrolase activity, D33 and C95 are essential for the interaction with di-ubiquitin. Neither UCH37 alone nor the UCH37-Adrm1 or UCH37-Adrm1-hRpn2 complexes can hydrolyse Lys48-linked di-ubiquitin efficiently, rather, their incorporation into the 19S complex is required to enable UCH37 to process large ubiquitin protein conjugates such as di-ubiquitin [Fang 2010]

Enzyme: EC 3.4.19.12: ubiquitinyl hydrolase 1.
Class: Hydrolases > Acting on peptide bonds (peptidases) > Omega peptidases
Synonyms: More, ubiquitin C-terminal hydrolase, yeast ubiquitin hydrolase, esterase, ubiquitin thiol-, hydrolase, ubiquitin carboxyl-terminal, ubiquitin carboxy-terminal hydrolase, ubiquitin carboxyl-terminal hydrolase, ubiquitin-carboxyl-terminal hydrolase PGP-9.5, hydrolase, ubiquitin carboxyl-terminal (Aplysia californica gene Ap-uch), ubiquitin C-terminal hydrolase (Aplysia californica gene Ap-uch), isopeptidase, isopeptidase T, UCH-L1, UCH-L2, UCH-L3, PGP9.5, YUH1, UCH-1, AD-019, CGI-70, Neuron cytoplasmic protein 9.5, PGP 9.5, Ubiquitin C-terminal hydrolase UCH37, Ubiquitin thiolesterase, Ubiquitin thiolesterase L1, Ubiquitin thiolesterase L3, Ubiquitin thiolesterase L4, Ubiquitin thiolesterase L5, UCH-L4, UCH-L5, ubiquitin C-terminal hydrolase 8, UCH, UCH-8, UBPY, Doa4p ubiquitin isopeptidase, deubiquinating isopeptidase T, deubiquitinating enzyme, ubiquitin carboxyl-terminal hydrolase-L1, ubiquitin C-terminal hydrolase L1, ubiquitin C-terminal hydrolase L3, Uchl3, UCH L1, ubiquitin carboxy-terminal hydrolase L1, ubiquitin C-terminal hydrolase L-1, UCHL1, AMSH, associated molecule with the SH3-domain of STAM, ubiquitin carboxyl-terminal hydrolase L1, ubiquitin C-terminal hydrolase-1, UCHL-1, ubiquitin hydrolase, ubiquitin carboxy terminal hydrolase-L1, ubiquitin isopeptidase, BAP1, ubiquitin hydrolase UCH-L3, ubiquitin hydrolase Uch-L1, UCH37, ubiquitin carboxyl-terminal hydrolase 1, ubiquitin carboxyl-terminal hydrolase L-1, UCH L-1, PLpro, papain-like protease, PGP 9.5/UCHL1, ubiquitin carboxyterminal hydrolase L3, ubiquitin C-terminal hydrolase-L3, ubiquitin C-terminal hydrolase-L1, YUH, Doa4, Doa4 ubiquitin hydrolase, PGP9.5.1, ubiquitin C-terminal hydrorase-L1, ubiquitin carboxyl-terminal hydrolase isozyme L1, ubiquitin C-terminal hydrolase 1, UCH54, UCHL-3, ubiquitin carboxyl terminal hydrolase L1, ataxin-3, AT-3, ubiquitin carboxy-terminal hydrolase-L1, ubiquitin carboxy-terminal hydrolase-L3, C-terminal hydrolases UCHL3, ubiquitin C-terminal hydrolase 37, DUB, de-ubiquitinating enzyme, ubiquitin carboxy-terminal hydrolase 1, ubiquitin C-terminal hydrolase isoform L3, ubiquitin carboxyhydrolase L3, C-terminal ubiquitin hydrolase, BRCA1-associated protein-1, ubiquitin carboxy terminal hydrolase-L3, OTU-1, ovarian tumour 1, Iso-T, CYLD, Cezanne, A20, BPLF1, USP19, ubiquitin carboxyl terminal hydrolase 1, neuronal-specific protein gene product 9.5, ubiquitin carboxyl-terminal hydrolase l3, ubiquitin carboxyl-terminal hydrolase 44, ubiquitin-specific protease 44, USP44, ubiquitin carboxyterminal hydrolase L1, Ub isopeptidase, ubiquitin carboxyl-terminal hydrolase L5, UCHL5, PA-700 associated isopeptidase, ubiquitin-C-terminal hydrolase L1, ubiquitin carboxyterminal hydrolase-L1, UCHL1/PGP 9.5, UCHL2, ubiquitin carboxyl terminal esterase L1, ubiquitin C terminal hydrolase 1, ubiquitin C-terminal hydrolase-L5, USP22, dUCH, UCHL5N240, OsUCH1, ubiquitin carboxyl-terminal hydrolase-L5, ubiquitin carboxyl terminal hydrolase-L1, OsUCH2, OsUCH3, OsUCH4, OsUCH5
Protein in Homo sapiens: UCH-L1, SwissProt: P09936, PIR: A25865, UCH-L3, SwissProt: P15374, PIR: A40085 [Wilkinson 1998]; studied in [Johnston 1997, Lowe 1990, Moskovitz 1994, Pickart 1985, Larsen 1998, Falquet 1995, Mullally 2001, Naito 2006, McCullough 2004, Sakurai 2006, Manago 2005, Barrachina 2006, Hassiepen 2007, Takami 2007, Wicks 2006, Hirayama 2007, Carolan 2006, Miyoshi 2006, Lansbury 2006, Roth 2007, Gong 2007, Kabuta 2008, Meray 2007, Rolen 2006, Raichur 2006]; studied in [Carmine Belin 2007, Enesa 2008, Fang 2010, Li 2010, Papa 2010, Henderson 2010, Kang 2010, Lewis 2010, Seliger 2009a, Iizuka 2010, Bheda 2009a, Liu 2009b, Koharudin 2010, Day 2010, Pang 2014, Chipumuro 2012, Diaz-Arrastia 2014]; isozymes L1, L2, and L3 [Larsen 1996]; USP8 (P40818) (UBPY) [Naviglio 1998]; USP21 (Q9UK80) (gene usp21, dual substrate specificity for ubiquitin- and NEDD8-conjugates) [Gong 2000]; isozymes ISOT-S and ISOT-L [Gabriel 2002]; UCHL1 (P09936) (isozyme L1) [Nishikawa 2003]; UCHL1 (P09936) (gene uch-L1) [Son 2003]; UCHL1 (P09936) [Case 2006, Solano 2000, Shen 2006, Alexander-Kaufman 2006, Facheris 2005, Schweitzer 2006, Bifsha 2007, Toda 2007, Ha 2006, Tanaka 2008, Yu 2008, Wang 2008, Rolen 2009, Meyer-Schwesinger 2009, Kim 2009, Andersson 2009, Weber 2009, Mitsui 2010, Boudreaux 2010, Davies 2012, Wulfaenger 2013, Kabuta 2013, Bishop 2014, Song 2018, Bishop 2016]; UCHL1 (P09936) [Kang 2018, Wang 2016, Toliczenko-Bernatowicz 2018]; two isozymes UCH-L1 and UCH-L3 [Liu 2003]; UCHL1 (P09936) (3 isozymes of UCH-L1) [Choi 2004]; UCHL3 (P15374) [Das 2006, Song 2014, Navarro 2014]; UCHL3 (P15374) (expressed in Escherichia coli) [Misaghi 2005]; UCHL5 (Q9Y5K5) [Wicks 2005, Yao 2006, Yao 2008, Nishio 2009, Nan 2016]; UCHL3 (P15374), USP5 (P45974), YOD1 (Q5VVQ6) [Drag 2008]; BAP1 (Q92560) [Misaghi 2009]; UCHL1 (P09936), UCHL3 (P15374) [Setsuie 2009]; Taiwanese population, gene rs5030732 [Wu 2010]; gene uchl1 [Ma 2010]; UCHL1 (P09936) (gene rs5030732) [Zetterberg 2010]; UCHL1 (P09936) (gene UCHL1; gene uchl1) [Seliger 2009b]; UCHL1 (P09936) (isoform UCHL1) [Zheng 2015]; UCHL1 (P09936), UCHL3 (P15374), UCHL5 (Q9Y5K5) [Boudreaux 2012]; OTUB2 (Q96DC9), OTUB1 (Q96FW1) [Sivakumar 2021]

References:
[Wilkinson 1998] Wilkinson, K.D. Ubiquitin C-terminal hydroase (1998), Handbook of proteolytic enzymes (Barrett, A. J. , Rawlings, N. D. , Woessner, J. F. , eds. ) Academic Press, , 660-663.
[Johnston 1997] Johnston, S.C.; Larsen, C.N.; Cook, W.J.; Wilkinson, K.D.; Hill, C.P. Crystal structure of a deubiquitinating enzyme (human UCH-L3) at 1.8 A resolution (1997), EMBO J., 16, 3787-3796.
[Lowe 1990] Lowe, J.; McDermott, H.; Landon, M.; Mayer, R.J.; Wilkinson, K.D. Ubiquitin carboxyl-terminal hydrolase (PGP9.5) is selectively present in ubiquitinated inclusion bodies characteristic of human neurodegenerative diseases (1990), J. Pathol., 161, 153-160.
[Moskovitz 1994] Moskovitz, J. Characterization of the 30-kDa enzyme from red blood cells that cleaves ubiquitin-protein conjugates (1994), Biochem. Biophys. Res. Commun., 205, 354-360.
[Pickart 1985] Pickart, C.M.; Rose, I.A. Ubiquitin carboxyl-terminal hydrolase acts on ubiquitin carboxyl-terminal amides (1985), J. Biol. Chem., 260, 7903-7910.
[Larsen 1996] Larsen, C.N.; Price, J.S.; Wilkinson, K.D. Substrate binding and catalysis by ubiquitin C-terminal hydrolases: identification of two active site residues (1996), Biochemistry, 35, 6735-6744.
[Larsen 1998] Larsen, C.N.; Krantz, B.A.; Wilkinson, K.D. Substrate specificity of deubiquitinating enzymes: ubiquitin C-terminal hydrolases (1998), Biochemistry, 37, 3358-3368.
[Falquet 1995] Falquet, L.; Paquet, N.; Frutiger, S.; Hughes, G.J.; Hoang-Van, K.; Jaton, J.C. A human de-ubiquitinating enzyme with both isopeptidase and peptidase activities in vitro (1995), FEBS Lett., 359, 73-77.
[Naviglio 1998] Naviglio, S.; Mattecucci, C.; Matoskova, B.; Nagase, T.; Nomura, N.; Di Fiore, P.P.; Draetta, G.F. UBPY: a growth-regulated human ubiquitin isopeptidase (1998), EMBO J., 17, 3241-3250.
[Gong 2000] Gong, L.; Kamitani, T.; Millas, S.; Yeh, E.T. Identification of a novel isopeptidase with dual specificity for ubiquitin- and NEDD8-conjugated proteins (2000), J. Biol. Chem., 275, 14212-14216.
[Mullally 2001] Mullally, J.E.; Moos, P.J.; Edes, K.; Fitzpatrick, F.A. Cyclopentenone prostaglandins of the J series inhibit the ubiquitin isopeptidase activity of the proteasome pathway (2001), J. Biol. Chem., 276, 30366-30373.
[Gabriel 2002] Gabriel, J.M.; Lacombe, T.; Carobbio, S.; Paquet, N.; Bisig, R.; Cox, J.A.; Jaton, J.C. Zinc is required for the catalytic activity of the human deubiquitinating isopeptidase T (2002), Biochemistry, 41, 13755-13766.
[Nishikawa 2003] Nishikawa, K.; Li, H.; Kawamura, R.; Osaka, H.; Wang, Y.L.; Hara, Y.; Hirokawa, T.; Manago, Y.; Amano, T.; Noda, M.; Aoki, S.; Wada, K. Alterations of structure and hydrolase activity of parkinsonism-associated human ubiquitin carboxyl-terminal hydrolase L1 variants (2003), Biochem. Biophys. Res. Commun., 304, 176-183.
[Son 2003] Son, O.L.; Kim, H.T.; Ji, M.H.; Yoo, K.W.; Rhee, M.; Kim, C.H. Cloning and expression analysis of a Parkinson's disease gene, uch-L1, and its promoter in zebrafish (2003), Biochem. Biophys. Res. Commun., 312, 601-607.
[Naito 2006] Naito, S.; Mochizuki, H.; Yasuda, T.; Mizuno, Y.; Furusaka, M.; Ikeda, S.; Adachi, T.; Shimizu, H.M.; Suzuki, J.; Fujiwara, S.; Okada, T.; Nishikawa, K.; Aoki, S.; Wada, K. Characterization of multimetric variants of ubiquitin carboxyl-terminal hydrolase L1 in water by small-angle neutron scattering (2006), Biochem. Biophys. Res. Commun., 339, 717-725.
[Case 2006] Case, A.; Stein, R.L. Mechanistic studies of ubiquitin C-terminal hydrolase L1 (2006), Biochemistry, 45, 2443-2452.
[Liu 2003] Liu, Y.; Lashuel, H.A.; Choi, S.; Xing, X.; Case, A.; Ni, J.; Yeh, L.A.; Cuny, G.D.; Stein, R.L.; Lansbury, P.T., Jr. Discovery of inhibitors that elucidate the role of UCH-L1 activity in the H1299 lung cancer cell line (2003), Chem. Biol., 10, 837-846.
[Choi 2004] Choi, J.; Levey, A.I.; Weintraub, S.T.; Rees, H.D.; Gearing, M.; Chin, L.S.; Li, L. Oxidative modifications and down-regulation of ubiquitin carboxyl-terminal hydrolase L1 associated with idiopathic Parkinson's and Alzheimer's diseases (2004), J. Biol. Chem., 279, 13256-13264.
[McCullough 2004] McCullough, J.; Clague, M.J.; Urbe, S. AMSH is an endosome-associated ubiquitin isopeptidase (2004), J. Cell Biol., 166, 487-492.
[Sakurai 2006] Sakurai, M.; Ayukawa, K.; Setsuie, R.; Nishikawa, K.; Hara, Y.; Ohashi, H.; Nishimoto, M.; Abe, T.; Kudo, Y.; Sekiguchi, M.; Sato, Y.; Aoki, S.; Noda, M.; Wada, K. Ubiquitin C-terminal hydrolase L1 regulates the morphology of neural progenitor cells and modulates their differentiation (2006), J. Cell Sci., 119, 162-171.
[Manago 2005] Manago, Y.; Kanahori, Y.; Shimada, A.; Sato, A.; Amano, T.; Sato-Sano, Y.; Setsuie, R.; Sakurai, M.; Aoki, S.; Wang, Y.L.; Osaka, H.; Wada, K.; Noda, M. Potentiation of ATP-induced currents due to the activation of P2X receptors by ubiquitin carboxy-terminal hydrolase L1 (2005), J. Neurochem., 92, 1061-1072.
[Barrachina 2006] Barrachina, M.; Castano, E.; Dalfo, E.; Maes, T.; Buesa, C.; Ferrer, I. Reduced ubiquitin C-terminal hydrolase-1 expression levels in dementia with Lewy bodies (2006), Neurobiol. Dis., 22, 265-273.
[Das 2006] Das, C.; Hoang, Q.Q.; Kreinbring, C.A.; Luchansky, S.J.; Meray, R.K.; Ray, S.S.; Lansbury, P.T.; Ringe, D.; Petsko, G.A. Structural basis for conformational plasticity of the Parkinson's disease-associated ubiquitin hydrolase UCH-L1 (2006), Proc. Natl. Acad. Sci. USA, 103, 4675-4680.
[Solano 2000] Solano, S.M.; Miller, D.W.; Augood, S.J.; Young, A.B.; Penney, J.B. Expression of alpha-synuclein, parkin, and ubiquitin carboxy-terminal hydrolase L1 mRNA in human brain: genes associated with familial Parkinsons disease (2000), Ann. Neurol., 47, 201-210.
[Shen 2006] Shen, H.; Sikorska, M.; Leblanc, J.; Walker, P.R.; Liu, Q.Y. Oxidative stress regulated expression of ubiquitin carboxyl-terminal hydrolase-L1: role in cell survival (2006), Apoptosis, 11, 1049-1059.
[Misaghi 2005] Misaghi, S.; Galardy, P.J.; Meester, W.J.; Ovaa, H.; Ploegh, H.L.; Gaudet, R. Structure of the ubiquitin hydrolase UCH-L3 complexed with a suicide substrate (2005), J. Biol. Chem., 280, 1512-1520.
[Alexander-Kaufman 2006] Alexander-Kaufman, K.; James, G.; Sheedy, D.; Harper, C.; Matsumoto, I. Differential protein expression in the prefrontal white matter of human alcoholics: a proteomics study (2006), Mol. Psychiatry, 11, 56-65.
[Facheris 2005] Facheris, M.; Strain, K.J.; Lesnick, T.G.; de Andrade, M.; Bower, J.H.; Ahlskog, J.E.; Cunningham, J.M.; Lincoln, S.; Farrer, M.J.; Rocca, W.A.; Maraganore, D.M. UCHL1 is associated with Parkinsons disease: A case-unaffected sibling and case-unrelated control study (2005), Neurosci. Lett., 381, 131-134.
[Wicks 2005] Wicks, S.J.; Haros, K.; Maillard, M.; Song, L.; Cohen, R.E.; Dijke, P.T.; Chantry, A. The deubiquitinating enzyme UCH37 interacts with Smads and regulates TGF-beta signalling (2005), Oncogene, 24, 8080-8084.
[Hassiepen 2007] Hassiepen, U.; Eidhoff, U.; Meder, G.; Bulber, J.F.; Hein, A.; Bodendorf, U.; Lorthiois, E.; Martoglio, B. A sensitive fluorescence intensity assay for deubiquitinating proteases using ubiquitin-rhodamine110-glycine as substrate (2007), Anal. Biochem., 371, 201-207.
[Takami 2007] Takami, Y.; Nakagami, H.; Morishita, R.; Katsuya, T.; Cui, T.X.; Ichikawa, T.; Saito, Y.; Hayashi, H.; Kikuchi, Y.; Nishikawa, T.; Baba, Y.; Yasuda, O.; Rakugi, H.; Ogihara, T.; Kaneda, Y. Ubiquitin carboxyl-terminal hydrolase L1, a novel deubiquitinating enzyme in the vasculature, attenuates NF-kappaB activation (2007), Arterioscler. Thromb. Vasc. Biol., 27, 2184-2190.
[Schweitzer 2006] Schweitzer, K.; Decker, E.; Zhu, L.; Miller, R.E.; Mirra, S.S.; Spina, S.; Ghetti, B.; Wang, M.; Murrell, J. Aberrantly regulated proteins in frontotemporal dementia (2006), Biochem. Biophys. Res. Commun., 348, 465-472.
[Wicks 2006] Wicks, S.J.; Grocott, T.; Haros, K.; Maillard, M.; ten Dijke, P.; Chantry, A. Reversible ubiquitination regulates the Smad/TGF-beta signalling pathway (2006), Biochem. Soc. Trans., 34, 761-763.
[Hirayama 2007] Hirayama, K.; Aoki, S.; Nishikawa, K.; Matsumoto, T.; Wada, K. Identification of novel chemical inhibitors for ubiquitin C-terminal hydrolase-L3 by virtual screening (2007), Bioorg. Med. Chem., 15, 6810-6818.
[Carolan 2006] Carolan, B.J.; Heguy, A.; Harvey, B.G.; Leopold, P.L.; Ferris, B.; Crystal, R.G. Up-regulation of expression of the ubiquitin carboxyl-terminal hydrolase L1 gene in human airway epithelium of cigarette smokers (2006), Cancer Res., 66, 10729-10740.
[Miyoshi 2006] Miyoshi, Y.; Nakayama, S.; Torikoshi, Y.; Tanaka, S.; Ishihara, H.; Taguchi, T.; Tamaki, Y.; Noguchi, S. High expression of ubiquitin carboxy-terminal hydrolase-L1 and -L3 mRNA predicts early recurrence in patients with invasive breast cancer (2006), Cancer Sci., 97, 523-529.
[Lansbury 2006] Lansbury, P.T. Improving synaptic function in a mouse model of AD (2006), Cell, 126, 655-657.
[Bifsha 2007] Bifsha, P.; Landry, K.; Ashmarina, L.; Durand, S.; Seyrantepe, V.; Trudel, S.; Quiniou, C.; Chemtob, S.; Xu, Y.; Gravel, R.A.; Sladek, R.; Pshezhetsky, A.V. Altered gene expression in cells from patients with lysosomal storage disorders suggests impairment of the ubiquitin pathway (2007), Cell Death Differ., 14, 511-523.
[Roth 2007] Roth, G.; Freund, S.; Moehrle, B.; Woellner, K.; Bruenjes, J.; Gauglitz, G.; Wiesmueller, K.H.; Jung, G. Ubiquitin binds to a short peptide segment of hydrolase UCH-L3: a study by FCS, RIfS, ITC and NMR (2007), Chembiochem, 8, 323-331.
[Gong 2007] Gong, B.; Leznik, E. The role of ubiquitin C-terminal hydrolase L1 in neurodegenerative disorders (2007), Drug News Perspect., 20, 365-370.
[Kabuta 2008] Kabuta, T.; Setsuie, R.; Mitsui, T.; Kinugawa, A.; Sakurai, M.; Aoki, S.; Uchida, K.; Wada, K. Aberrant molecular properties shared by familial Parkinsons disease-associated mutant UCH-L1 and carbonyl-modified UCH-L1 (2008), Hum. Mol. Genet., 17, 1482-1496.
[Meray 2007] Meray, R.K.; Lansbury, P.T. Reversible monoubiquitination regulates the Parkinson disease-associated ubiquitin hydrolase UCH-L1 (2007), J. Biol. Chem., 282, 10567-10575.
[Toda 2007] Toda, T.; Nakamura, M.; Morisawa, H.; Hirota, M. Proteomic identification of oxidative-stress-reporting biomarkers differentially secreted from human neuroblastoma SH-SY5Y cells (2007), J. Electrophor., 51, 21-26.
[Rolen 2006] Rolen, U.; Kobzeva, V.; Gasparjan, N.; Ovaa, H.; Winberg, G.; Kisseljov, F.; Masucci, M.G. Activity profiling of deubiquitinating enzymes in cervical carcinoma biopsies and cell lines (2006), Mol. Carcinog., 45, 260-269.
[Yao 2006] Yao, T.; Song, L.; Xu, W.; DeMartino, G.N.; Florens, L.; Swanson, S.K.; Washburn, M.P.; Conaway, R.C.; Conaway, J.W.; Cohen, R.E. Proteasome recruitment and activation of the Uch37 deubiquitinating enzyme by Adrm1 (2006), Nat. Cell Biol., 8, 994-1002.
[Raichur 2006] Raichur, A.; Vali, S.; Gorin, F. Dynamic modeling of alpha-synuclein aggregation for the sporadic and genetic forms of Parkinsons disease (2006), Neuroscience, 142, 859-870.
[Carmine Belin 2007] Carmine Belin, A.; Westerlund, M.; Bergman, O.; Nissbrandt, H.; Lind, C.; Sydow, O.; Galter, D. S18Y in ubiquitin carboxy-terminal hydrolase L1 (UCH-L1) associated with decreased risk of Parkinsons disease in Sweden (2007), Parkinsonism Relat. Disord., 13, 295-298.
[Ha 2006] Ha, M.K.; Soo Cho, J.; Baik, O.R.; Lee, K.H.; Koo, H.S.; Chung, K.Y. Caenorhabditis elegans as a screening tool for the endothelial cell-derived putative aging-related proteins detected by proteomic analysis (2006), Proteomics, 6, 3339-3351.
[Drag 2008] Drag, M.; Mikolajczyk, J.; Bekes, M.; Reyes-Turcu, F.E.; Ellman, J.A.; Wilkinson, K.D.; Salvesen, G.S. Positional-scanning fluorigenic substrate libraries reveal unexpected specificity determinants of DUBs (deubiquitinating enzymes) (2008), Biochem. J., 415, 367-375.
[Tanaka 2008] Tanaka, T.; Kuramitsu, Y.; Fujimoto, M.; Naito, S.; Oka, M.; Nakamura, K. Downregulation of two isoforms of ubiquitin carboxyl-terminal hydrolase isozyme L1 correlates with high metastatic potentials of human SN12C renal cell carcinoma cell clones (2008), Electrophoresis, 29, 2651-2659.
[Yu 2008] Yu, J.; Tao, Q.; Cheung, K.F.; Jin, H.; Poon, F.F.; Wang, X.; Li, H.; Cheng, Y.Y.; Roecken, C.; Ebert, M.P.; Chan, A.T.; Sung, J.J. Epigenetic identification of ubiquitin carboxyl-terminal hydrolase L1 as a functional tumor suppressor and biomarker for hepatocellular carcinoma and other digestive tumors (2008), Hepatology, 48, 508-518.
[Wang 2008] Wang, W.J.; Li, Q.Q.; Xu, J.D.; Cao, X.X.; Li, H.X.; Tang, F.; Chen, Q.; Yang, J.M.; Xu, Z.D.; Liu, X.P. Over-expression of ubiquitin carboxy terminal hydrolase-L1 induces apoptosis in breast cancer cells (2008), Int. J. Oncol., 33, 1037-1045.
[Enesa 2008] Enesa, K.; Zakkar, M.; Chaudhury, H.; Luong, l.e..A.; Rawlinson, L.; Mason, J.C.; Haskard, D.O.; Dean, J.L.; Evans, P.C. NF-kappaB suppression by the deubiquitinating enzyme Cezanne: a novel negative feedback loop in pro-inflammatory signaling (2008), J. Biol. Chem., 283, 7036-7045.
[Rolen 2009] Rolen, U.; Freda, E.; Xie, J.; Pfirmann, T.; Frisan, T.; Masucci, M.G. The Ubiquitin C-terminal Hydrolase UCH-L1 regulates B-cell proliferation and integrin activation (2009), J. Cell. Mol. Med., 13, 1666-1678.
[Meyer-Schwesinger 2009] Meyer-Schwesinger, C.; Meyer, T.N.; Muenster, S.; Klug, P.; Saleem, M.; Helmchen, U.; Stahl, R.A. A new role for the neuronal ubiquitin C-terminal hydrolase-L1 (UCH-L1) in podocyte process formation and podocyte injury in human glomerulopathies (2009), J. Pathol., 217, 452-464.
[Misaghi 2009] Misaghi, S.; Ottosen, S.; Izrael-Tomasevic, A.; Arnott, D.; Lamkanfi, M.; Lee, J.; Liu, J.; ORourke, K.; Dixit, V.M.; Wilson, A.C. Association of C-terminal ubiquitin hydrolase BAP1 with cell cycle regulator HCF-1 (2009), Mol. Cell. Biol., 29, 2181-2192.
[Yao 2008] Yao, T.; Song, L.; Jin, J.; Cai, Y.; Takahashi, H.; Swanson, S.K.; Washburn, M.P.; Florens, L.; Conaway, R.C.; Cohen, R.E.; Conaway, J.W. Distinct modes of regulation of the Uch37 deubiquitinating enzyme in the proteasome and in the Ino80 chromatin-remodeling complex (2008), Mol. Cell, 31, 909-917.
[Setsuie 2009] Setsuie, R.; Sakurai, M.; Sakaguchi, Y.; Wada, K. Ubiquitin dimers control the hydrolase activity of UCH-L3 (2009), Neurochem. Int., 54, 314-321.
[Kim 2009] Kim, H.J.; Kim, Y.M.; Lim, S.; Nam, Y.K.; Jeong, J.; Kim, H.J.; Lee, K.J. Ubiquitin C-terminal hydrolase-L1 is a key regulator of tumor cell invasion and metastasis (2009), Oncogene, 28, 117-127.
[Nishio 2009] Nishio, K.; Kim, S.W.; Kawai, K.; Mizushima, T.; Yamane, T.; Hamazaki, J.; Murata, S.; Tanaka, K.; Morimoto, Y. Crystal structure of the de-ubiquitinating enzyme UCH37 (human UCH-L5) catalytic domain (2009), Biochem. Biophys. Res. Commun., 390, 855-860.
[Fang 2010] Fang, Y.; Fu, D.; Shen, X.Z. The potential role of ubiquitin C-terminal hydrolases in oncogenesis (2010), Biochim. Biophys. Acta, 1806, 1-6.
[Andersson 2009] Andersson, F.I.; Jackson, S.E.; Hsu, S.T. Backbone assignments of the 26 kDa neuron-specific ubiquitin carboxyl-terminal hydrolase L1 (UCH-L1) (2009), Biomol. NMR Assign., 4, 41-43.
[Weber 2009] Weber, B.; Schaper, C.; Wang, Y.; Scholz, J.; Bein, B. Interaction of the ubiquitin carboxyl terminal esterase L1 with alpha(2)-adrenergic receptors inhibits agonist-mediated p44/42 MAP kinase activation (2009), Cell. Signal., 21, 1513-1521.
[Li 2010] Li, L.; Tao, Q.; Jin, H.; van Hasselt, A.; Poon, F.F.; Wang, X.; Zeng, M.S.; Jia, W.H.; Zeng, Y.X.; Chan, A.T.; Cao, Y. The tumor suppressor UCHL1 forms a complex with p53/MDM2/ARF to promote p53 signaling and is frequently silenced in nasopharyngeal carcinoma (2010), Clin. Cancer Res., 16, 2949-2958.
[Wu 2010] Wu, Y.R.; Chen, C.M.; Chen, Y.C.; Chao, C.Y.; Ro, L.S.; Fung, H.C.; Hsiao, Y.C.; Hu, F.J.; Lee-Chen, G.J. Ubiquitin specific proteases USP24 and USP40 and ubiquitin thiolesterase UCHL1 polymorphisms have synergic effect on the risk of Parkinsons disease among Taiwanese (2010), Clin. Chim. Acta, 411, 955-958.
[Papa 2010] Papa, L.; Akinyi, L.; Liu, M.C.; Pineda, J.A.; Tepas, J.J.; Oli, M.W.; Zheng, W.; Robinson, G.; Robicsek, S.A.; Gabrielli, A.; Heaton, S.C.; Hannay, H.J.; Demery, J.A.; Brophy, G.M.; Layon, J.; Robertson, C.S.; Hayes, R.L.; Wang, K.K. Ubiquitin C-terminal hydrolase is a novel biomarker in humans for severe traumatic brain injury (2010), Crit. Care Med., 38, 138-144.
[Henderson 2010] Henderson, M.J.; Vij, N.; Zeitlin, P.L. Ubiquitin C-terminal hydrolase-L1 protects cystic fibrosis transmembrane conductance regulator from early stages of proteasomal degradation (2010), J. Biol. Chem., 285, 11314-11325.
[Kang 2010] Kang, X.; Sun, L.; Guo, K.; Shu, H.; Yao, J.; Qin, X.; Liu, Y. Serum protein biomarkers screening in HCC patients with liver cirrhosis by ICAT-LC-MS/MS (2010), J. Cancer Res. Clin. Oncol., 136, 1151-1159.
[Ma 2010] Ma, Y.; Zhao, M.; Zhong, J.; Shi, L.; Luo, Q.; Liu, J.; Wang, J.; Yuan, X.; Huang, C. Proteomic profiling of proteins associated with lymph node metastasis in colorectal cancer (2010), J. Cell. Biochem., 110, 1512-1519.
[Lewis 2010] Lewis, S.B.; Wolper, R.; Chi, Y.Y.; Miralia, L.; Wang, Y.; Yang, C.; Shaw, G. Identification and preliminary characterization of ubiquitin C terminal hydrolase 1 (UCHL1) as a biomarker of neuronal loss in aneurysmal subarachnoid hemorrhage (2010), J. Neurosci. Res., 88, 1475-1484.
[Seliger 2009a] Seliger, B.; Handke, D.; Schabel, E.; Bukur, J.; Lichtenfels, R.; Dammann, R. Epigenetic control of the ubiquitin carboxyl terminal hydrolase 1 in renal cell carcinoma (2009), J. Transl. Med., 7, 90.
[Iizuka 2010] Iizuka, N.; Okamoto, K.; Matsushita, R.; Kimura, M.; Nagai, K.; Arito, M.; Kurokawa, M.S.; Masuko, K.; Suematsu, N.; Hirohata, S.; Kato, T. Identification of autoantigens specific for systemic lupus erythematosus with central nervous system involvement (2010), Lupus, 19, 717-726.
[Zetterberg 2010] Zetterberg, M.; Sjoelander, A.; von Otter, M.; Palmer, M.S.; Landgren, S.; Minthon, L.; Wallin, A.; Andreasen, N.; Blennow, K.; Zetterberg, H. Ubiquitin carboxy-terminal hydrolase L1 (UCHL1) S18Y polymorphism in Alzheimers disease (2010), Mol. Neurodegener., 5, 11.
[Mitsui 2010] Mitsui, T.; Hirayama, K.; Aoki, S.; Nishikawa, K.; Uchida, K.; Matsumoto, T.; Kabuta, T.; Wada, K. Identification of a novel chemical potentiator and inhibitors of UCH-L1 by in silico drug screening (2010), Neurochem. Int., 56, 679-686.
[Bheda 2009a] Bheda, A.; Yue, W.; Gullapalli, A.; Whitehurst, C.; Liu, R.; Pagano, J.S.; Shackelford, J. Positive reciprocal regulation of ubiquitin C-terminal hydrolase L1 and beta-catenin/TCF signaling (2009), PLoS ONE, 4, e5955.
[Liu 2009b] Liu, Z.; Meray, R.K.; Grammatopoulos, T.N.; Fredenburg, R.A.; Cookson, M.R.; Liu, Y.; Logan, T.; Lansbury, P.T. Membrane-associated farnesylated UCH-L1 promotes alpha-synuclein neurotoxicity and is a therapeutic target for Parkinsons disease (2009), Proc. Natl. Acad. Sci. USA, 106, 4635-4640.
[Koharudin 2010] Koharudin, L.M.; Liu, H.; Di Maio, R.; Kodali, R.B.; Graham, S.H.; Gronenborn, A.M. Cyclopentenone prostaglandin-induced unfolding and aggregation of the Parkinson disease-associated UCH-L1 (2010), Proc. Natl. Acad. Sci. USA, 107, 6835-6840.
[Boudreaux 2010] Boudreaux, D.A.; Maiti, T.K.; Davies, C.W.; Das, C. Ubiquitin vinyl methyl ester binding orients the misaligned active site of the ubiquitin hydrolase UCHL1 into productive conformation (2010), Proc. Natl. Acad. Sci. USA, 107, 9117-9122.
[Day 2010] Day, I.N.; Thompson, R.J. UCHL1 (PGP 9.5): neuronal biomarker and ubiquitin system protein (2010), Prog. Neurobiol., 90, 327-362.
[Seliger 2009b] Seliger, B.; Dressler, S.P.; Wang, E.; Kellner, R.; Recktenwald, C.V.; Lottspeich, F.; Marincola, F.M.; Baumgaertner, M.; Atkins, D.; Lichtenfels, R. Combined analysis of transcriptome and proteome data as a tool for the identification of candidate biomarkers in renal cell carcinoma (2009), Proteomics, 9, 1567-1581.
[Song 2014] Song, H.M.; Lee, J.E.; Kim, J.H. Ubiquitin C-terminal hydrolase-L3 regulates EMT process and cancer metastasis in prostate cell lines (2014), Biochem. Biophys. Res. Commun., 452, 722-727.
[Navarro 2014] Navarro, M.F.; Carmody, L.; Romo-Fewell, O.; Lokensgard, M.E.; Love, J.J. Characterizing substrate selectivity of ubiquitin C-terminal hydrolase-L3 using engineered alpha-linked ubiquitin substrates (2014), Biochemistry, 53, 8031-8042.
[Davies 2012] Davies, C.W.; Chaney, J.; Korbel, G.; Ringe, D.; Petsko, G.A.; Ploegh, H.; Das, C. The co-crystal structure of ubiquitin carboxy-terminal hydrolase L1 (UCHL1) with a tripeptide fluoromethyl ketone (Z-VAE(OMe)-FMK) (2012), Bioorg. Med. Chem. Lett., 22, 3900-3904.
[Zheng 2015] Zheng, S.; Qiao, G.; Min, D.; Zhang, Z.; Lin, F.; Yang, Q.; Feng, T.; Tang, L.; Sun, Y.; Zhao, H.; Li, H.; Yu, W.; Yang, Y.; Shen, Z.; Yao, Y. Heterogeneous expression and biological function of ubiquitin carboxy-terminal hydrolase-L1 in osteosarcoma (2015), Cancer Lett., 359, 36-46.
[Pang 2014] Pang, L.; Wu, Y.; Dong, N.; Xu, D.H.; Wang, D.W.; Wang, Z.H.; Li, X.L.; Bian, M.; Zhao, H.J.; Liu, X.L.; Zhang, N. Elevated serum ubiquitin C-terminal hydrolase-L1 levels in patients with carbon monoxide poisoning (2014), Clin. Biochem., 47, 72-76.
[Chipumuro 2012] Chipumuro, E.; Henriksen, M. The ubiquitin hydrolase USP22 contributes to 3'-end processing of JAK-STAT-inducible genes (2012), FASEB J., 26, 842-854.
[Boudreaux 2012] Boudreaux, D.A.; Chaney, J.; Maiti, T.K.; Das, C. Contribution of active site glutamine to rate enhancement in ubiquitin C-terminal hydrolases (2012), FEBS J., 279, 1106-1118.
[Wulfaenger 2013] Wulfaenger, J.; Biehl, K.; Tetzner, A.; Wild, P.; Ikenberg, K.; Meyer, S.; Seliger, B. Heterogeneous expression and functional relevance of the ubiquitin carboxyl-terminal hydrolase L1 in melanoma (2013), Int. J. Cancer, 133, 2522-2532.
[Kabuta 2013] Kabuta, T.; Mitsui, T.; Takahashi, M.; Fujiwara, Y.; Kabuta, C.; Konya, C.; Tsuchiya, Y.; Hatanaka, Y.; Uchida, K.; Hohjoh, H.; Wada, K. Ubiquitin C-terminal hydrolase L1 (UCH-L1) acts as a novel potentiator of cyclin-dependent kinases to enhance cell proliferation independently of its hydrolase activity (2013), J. Biol. Chem., 288, 12615-12626.
[Bishop 2014] Bishop, P.; Rubin, P.; Thomson, A.R.; Rocca, D.; Henley, J.M. The ubiquitin C-terminal hydrolase L1 (UCH-L1) C terminus plays a key role in protein stability, but its farnesylation is not required for membrane association in primary neurons (2014), J. Biol. Chem., 289, 36140-36149.
[Diaz-Arrastia 2014] Diaz-Arrastia, R.; Wang, K.K.; Papa, L.; Sorani, M.D.; Yue, J.K.; Puccio, A.M.; McMahon, P.J.; Inoue, T.; Yuh, E.L.; Lingsma, H.F.; Maas, A.I.; Valadka, A.B.; Okonkwo, D.O.; Manley, G.T.; Manley, G.T. Acute biomarkers of traumatic brain injury: relationship between plasma levels of ubiquitin C-terminal hydrolase-L1 and glial fibrillary acidic protein (2014), J. Neurotrauma, 31, 19-25.
[Song 2018] Song, I.K.; Kim, H.J.; Magesh, V.; Lee, K.J. Ubiquitin C-terminal hydrolase-L1 plays a key role in angiogenesis by regulating hydrogen peroxide generated by NADPH oxidase 4 (2018), Biochem. Biophys. Res. Commun., 495, 1567-1572 .
[Bishop 2016] Bishop, P.; Rocca, D.; Henley, J.M. Ubiquitin C-terminal hydrolase L1 (UCH-L1) structure, distribution and roles in brain function and dysfunction (2016), Biochem. J., 473, 2453-2462 .
[Kang 2018] Kang, S.J.; Kim, J.S.; Park, S.M. Ubiquitin C-terminal hydrolase L1 regulates lipid raft-dependent endocytosis (2018), Exp. Neurobiol., 27, 377-386 .
[Wang 2016] Wang, W.; Zou, L.; Zhou, D.; Zhou, Z.; Tang, F.; Xu, Z.; Liu, X. Overexpression of ubiquitin carboxyl terminal hydrolase-L1 enhances multidrug resistance and invasion/metastasis in breast cancer by activating the MAPK/Erk signaling pathway (2016), Mol. Carcinog., 55, 1329-1342 .
[Toliczenko-Bernatowicz 2018] Toliczenko-Bernatowicz, D.; Matuszczak, E.; Tylicka, M.; Szymanska, B.; Komarowska, M.; Gorodkiewicz, E.; Debek, W.; Hermanowicz, A. Overexpression of ubiquitin carboxyl-terminal hydrolase 1 (UCHL1) in boys with cryptorchidism (2018), PLoS ONE, 13, e0191806 .
[Nan 2016] Nan, L.; Jacko, A.M.; Tan, J.; Wang, D.; Zhao, J.; Kass, D.J.; Ma, H.; Zhao, Y. Ubiquitin carboxyl-terminal hydrolase-L5 promotes TGFbeta-1 signaling by de-ubiquitinating and stabilizing Smad2/Smad3 in pulmonary fibrosis (2016), Sci. Rep., 6, 33116 .
[Sivakumar 2021] Sivakumar, D.; Stein, M. Binding of SARS-CoV covalent non-covalent inhibitors to the SARS-CoV-2 papain-like protease and ovarian tumor domain deubiquitinases (2021), Biomolecules, 11, 802 .